A lipid-related gene of Arabidopsis thaliana (LIPID MAPS Proteome Database).

EC Number: 3.2.1.26
KEGG pathways: Metabolic pathways; Starch and sucrose metabolism
GO function: beta-fructofuranosidase activity (ISS); sucrose alpha-glucosidase activity (IEA)
GO process: abscisic acid-activated signaling pathway (IEA); cellular response to gibberellin stimulus (IEP); primary root development (IMP); response to bacterium (IEP); sucrose metabolic process (IEA)
GO component: plant-type cell wall (IDA); plant-type vacuole (IDA); vacuole (IDA)
Domains: Beta-fructofuranosidase; Concanavalin A-like lectin/glucanase domain; Glycoside hydrolase, family 32; Glycoside hydrolase, family 32, active site; Glycosyl hydrolase family 32, C-terminal; Glycosyl hydrolase family 32, N-terminal; Glycosyl hydrolase, five-bladed beta-propellor domain

Together, these records describe BFRUCT4, acid beta-fructofuranosidase 4 (Arabidopsis thaliana).